Organism: Arabidopsis thaliana
Assembly: Heteroheptamer

Components:
1. LSM4 (Sm-like protein LSM4, UniProt F4K4E3), 1 copy
2. LSM6B (Sm-like protein LSM36B, UniProt O22823), 1 copy
3. LSM2 (Sm-like protein LSM2, UniProt Q1H595), 1 copy
4. LSM8 (Sm-like protein LSM8, UniProt Q8VYI0), 1 copy
5. LSM3B (Sm-like protein LSM3B, UniProt Q9C6K5), 1 copy
6. LSM5 (Sm-like protein LSM5, UniProt Q9FKB0), 1 copy
7. LSM7 (Sm-like protein LSM7, UniProt Q9SI54), 1 copy

Evidence: biological system reconstruction evidence based on inference from background scientific knowledge used in manual assertion (ECO:0005547)
References: PMID 23221597, PMID 23620288, PMID 28482101

Complex: LSM2-8 complex, variant LSM3B-LSM6B
Complex Portal accession: CPX-1354

A ringshaped protein complex that selectively binds to snRNAs and to unspliced transcripts localized within the nucleus. In the U6 snRNP spliceosome machinery stabilises U6 small nuclear RNA (U6 snRNA) to ensure the efficiency and accuracy of constitutive and alternative splicing of selected pre-mRNAs depending on the environmental conditions. Loss of LMS8 leads to a range of severe developmental abnormalities.

Gene Ontology: mRNA splicing, via spliceosome (GO:0000398); Lsm2-8 complex (GO:0120115); nucleus (GO:0005634); U6 snRNA binding (GO:0017070)